Curated chemical-gene interactions, Comparative Toxicogenomics Database
Organism: Homo sapiens

The compound affects the expression of protein:
- AKT1, CDK1, MAPK1, MAPK3 (PMID 26504004)

Interactions in context:
- [tanespimycin co-treated with the compound] results in decreased expression of ABHD11 protein (PMID 31370342)
- [tanespimycin co-treated with the compound] results in decreased expression of ACTR1A protein (PMID 31370342)
- [tanespimycin co-treated with the compound] results in increased expression of AGR2 protein (PMID 31370342)
- [tanespimycin co-treated with the compound] results in decreased expression of AK9 protein (PMID 31370342)
- the compound affects the reaction [Cannabidiol affects the expression of AKT1 protein] (PMID 26504004)
- [tanespimycin co-treated with the compound] results in increased expression of ALDH1A1 protein (PMID 31370342)
- [tanespimycin co-treated with the compound] results in increased expression of ATP5F1A protein (PMID 31370342)
- [tanespimycin co-treated with the compound] results in decreased expression of CCT8 protein (PMID 31370342)
- the compound affects the reaction [Cannabidiol affects the expression of CDK1 protein] (PMID 26504004)
- [tanespimycin co-treated with the compound] results in decreased expression of CHP2 protein (PMID 31370342)
- [tanespimycin co-treated with the compound] results in increased expression of CSDE1 protein (PMID 31370342)
- [tanespimycin co-treated with the compound] results in increased expression of CTTN protein (PMID 31370342)
- [tanespimycin co-treated with the compound] results in increased expression of DARS1 protein (PMID 31370342)
- [tanespimycin co-treated with the compound] results in decreased expression of ECHDC3 protein (PMID 31370342)
- [tanespimycin co-treated with the compound] results in decreased expression of EEF1G protein (PMID 31370342)
- [tanespimycin co-treated with the compound] results in increased expression of EEF2 protein (PMID 31370342)
- [tanespimycin co-treated with the compound] results in decreased expression of EIF3I protein (PMID 31370342)
- [tanespimycin co-treated with the compound] results in increased expression of EIF4B protein (PMID 31370342)
- [tanespimycin co-treated with the compound] results in decreased expression of EIF4H protein (PMID 31370342)
- [tanespimycin co-treated with the compound] results in increased expression of EML5 protein (PMID 31370342)
- [tanespimycin co-treated with the compound] results in increased expression of ERI1 protein (PMID 31370342)
- [tanespimycin co-treated with the compound] results in decreased expression of ERP29 protein (PMID 31370342)
- [tanespimycin co-treated with the compound] results in increased expression of FARSB protein (PMID 31370342)
- [tanespimycin co-treated with the compound] results in increased expression of FGF1 protein (PMID 31370342)
- [tanespimycin co-treated with the compound] results in increased expression of FUBP1 protein (PMID 31370342)
- [tanespimycin co-treated with the compound] results in decreased expression of GLS protein (PMID 31370342)
- [tanespimycin co-treated with the compound] results in decreased expression of GTF2IRD1 protein (PMID 31370342)
- [tanespimycin co-treated with the compound] results in decreased expression of HINT1 protein (PMID 31370342)
- [tanespimycin co-treated with the compound] results in decreased expression of HSD17B10 protein (PMID 31370342)
- [tanespimycin co-treated with the compound] results in decreased expression of HSP90AA1 protein (PMID 31370342)
- [tanespimycin co-treated with the compound] results in increased expression of HSPA1B protein (PMID 31370342)
- [tanespimycin co-treated with the compound] results in increased expression of HSPA6 protein (PMID 31370342)
- [tanespimycin co-treated with the compound] results in decreased expression of HSPD1 protein (PMID 31370342)
- [tanespimycin co-treated with the compound] results in decreased expression of ILF3 protein (PMID 31370342)
- [tanespimycin co-treated with the compound] results in decreased expression of KCNV2 protein (PMID 31370342)
- [tanespimycin co-treated with the compound] results in decreased expression of KDM3A protein (PMID 31370342)
- [tanespimycin co-treated with the compound] results in increased expression of LCP1 protein (PMID 31370342)
- [tanespimycin co-treated with the compound] results in increased expression of LDHA protein (PMID 31370342)
- [tanespimycin co-treated with the compound] results in decreased expression of LMNA protein (PMID 31370342)
- [tanespimycin co-treated with the compound] results in increased expression of LRPPRC protein (PMID 31370342)
- the compound affects the reaction [Cannabidiol affects the expression of MAPK1 protein] (PMID 26504004)
- the compound affects the reaction [Cannabidiol affects the expression of MAPK3 protein] (PMID 26504004)
- [tanespimycin co-treated with the compound] results in decreased expression of MIF protein (PMID 31370342)
- [tanespimycin co-treated with the compound] results in decreased expression of MLLT10 protein (PMID 31370342)
- [tanespimycin co-treated with the compound] results in decreased expression of MTAP protein (PMID 31370342)
- [tanespimycin co-treated with the compound] results in decreased expression of NAMPT protein (PMID 31370342)
- [tanespimycin co-treated with the compound] results in decreased expression of NANS protein (PMID 31370342)
- [tanespimycin co-treated with the compound] results in decreased expression of NCL protein (PMID 31370342)
- [tanespimycin co-treated with the compound] results in decreased expression of OAT protein (PMID 31370342)
- [tanespimycin co-treated with the compound] results in increased expression of PA2G4 protein (PMID 31370342)
- [tanespimycin co-treated with the compound] results in increased expression of PDIA4 protein (PMID 31370342)
- [tanespimycin co-treated with the compound] results in increased expression of PIP4K2C protein (PMID 31370342)
- [tanespimycin co-treated with the compound] results in decreased expression of PRPS2 protein (PMID 31370342)
- [tanespimycin co-treated with the compound] results in decreased expression of PSMA6 protein (PMID 31370342)
- [tanespimycin co-treated with the compound] results in increased expression of PSMA7 protein (PMID 31370342)
- [tanespimycin co-treated with the compound] results in increased expression of RAB17 protein (PMID 31370342)
- [tanespimycin co-treated with the compound] results in increased expression of RDX protein (PMID 31370342)
- [tanespimycin co-treated with the compound] results in increased expression of RPLP0 protein (PMID 31370342)
- [tanespimycin co-treated with the compound] results in decreased expression of SELENBP1 protein (PMID 31370342)
- the compound inhibits the reaction [2-chloroethyl ethyl sulfide results in decreased expression of SQSTM1 protein] (PMID 37481222)
- [tanespimycin co-treated with the compound] results in increased expression of SRCIN1 protein (PMID 31370342)
- the compound inhibits the reaction [2-chloroethyl ethyl sulfide results in decreased expression of STK11 protein] (PMID 37481222)
- [tanespimycin co-treated with the compound] results in increased expression of TAGLN2 protein (PMID 31370342)
- [tanespimycin co-treated with the compound] results in decreased expression of YARS1 protein (PMID 31370342)
- [tanespimycin co-treated with the compound] results in increased expression of ZNF525 protein (PMID 31370342)
- [tanespimycin co-treated with the compound] results in increased expression of ZNF630 protein (PMID 31370342)
- [tanespimycin co-treated with the compound] results in increased expression of ZYG11B protein (PMID 31370342)

Effects on cell and tissue processes:
- the compound results in decreased cell population proliferation, in HCT116 Cells (PMID 21526763)
- [the compound co-treated with tanespimycin] promotes the reaction [Cannabidiol results in decreased cellular metabolic process], in Brain, Cell Line, Tumor (PMID 26504004)
- the compound promotes the reaction [Cannabidiol results in decreased cellular metabolic process], in Brain, Cell Line, Tumor (PMID 26504004)
- the compound inhibits the reaction [2-chloroethyl ethyl sulfide results in increased positive regulation of autophagy], in Lung, Bronchi, Epithelial Cells, Cell Line (PMID 37481222)

Compound: VER 155008 (MeSH C550733)
